DED1 (SGD:S000005730)
GO-CAM causal activity model. Organism: Saccharomyces cerevisiae S288C.

Annotated activities:
- DED1 has G-quadruplex DNA binding [direct assay: PMID 30855040]
- DED1 has G-quadruplex RNA binding [direct assay: PMID 30855040]
- DED1 has RNA helicase activity [direct assay: PMID 10364207]
- DED1 has RNA strand annealing activity [direct assay: PMID 16216083]
- DED1 has eukaryotic initiation factor 4G binding; input TIF4631 [physical interaction: PMID 21925384]
- DED1 has mRNA binding [direct assay: PMID 30281017]
- DED1 acts in positive regulation of formation of translation preinitiation complex [mutant phenotype: PMID 30281017]
- DED1 acts in translational initiation [mutant phenotype: PMID 9045610]
- DED1 acts in spliceosomal complex disassembly [direct assay: PMID 16556937]
Other statements:
- DED1 (located in cytoplasm) [direct assay: PMID 25013175]
- DED1 (located in cytoplasmic stress granule) [direct assay: PMID 21925384]
- DED1 (located in cytoplasmic stress granule) [high throughput direct assay: PMID 26777405]
- DED1 (located in nucleus) [direct assay: PMID 25013175]